RHEA:32727: very-long-chain 3-oxoacyl-CoA synthase

Enzyme classification: EC 2.3.1.199, very-long-chain 3-oxoacyl-CoA synthase
Equation: a very-long-chain acyl-CoA + malonyl-CoA + H(+) = a very-long-chain 3-oxoacyl-CoA + CO2 + CoA
Left side:
- a very-long-chain acyl-CoA [very long-chain acyl-CoA(4−)]: CHEBI:90736; formula C22H31N7O17P3SR, charge -4; SMILES *C(=O)SCCNC(=O)CCNC(=O)[C@H](O)C(C)(C)COP(=O)([O-])OP(=O)([O-])OC[C@H]1O[C@@H](n2cnc3c(N)ncnc32)[C@H](O)[C@@H]1OP(=O)([O-])[O-]
- malonyl-CoA [malonyl-CoA(5−)]: CHEBI:57384; formula C24H33N7O19P3S, charge -5; SMILES CC(C)(COP(=O)([O-])OP(=O)([O-])OC[C@H]1O[C@@H](n2cnc3c(N)ncnc32)[C@H](O)[C@@H]1OP(=O)([O-])[O-])[C@@H](O)C(=O)NCCC(=O)NCCSC(=O)CC(=O)[O-]
- H(+) [hydron]: CHEBI:15378; formula H, charge 1; SMILES [H+]
Right side:
- a very-long-chain 3-oxoacyl-CoA [very long-chain 3-oxoacyl-CoA(4−)]: CHEBI:90725; formula C24H33N7O18P3SR, charge -4; SMILES *C(=O)CC(=O)SCCNC(=O)CCNC(=O)[C@H](O)C(C)(C)COP(=O)([O-])OP(=O)([O-])OC[C@H]1O[C@@H](n2cnc3c(N)ncnc32)[C@H](O)[C@@H]1OP(=O)([O-])[O-]
- CO2 [carbon dioxide]: CHEBI:16526; formula CO2, charge 0; SMILES O=C=O
- CoA [coenzyme A(4−)]: CHEBI:57287; formula C21H32N7O16P3S, charge -4; SMILES CC(C)(COP(=O)([O-])OP(=O)([O-])OC[C@H]1O[C@@H](n2cnc3c(N)ncnc32)[C@H](O)[C@@H]1OP(=O)([O-])[O-])[C@@H](O)C(=O)NCCC(=O)NCCS
Reaction SMILES (left to right): *C(=O)SCCNC(=O)CCNC(=O)[C@H](O)C(C)(C)COP(=O)([O-])OP(=O)([O-])OC[C@H]1O[C@@H](N2C=NC3=C2N=CN=C3N)[C@H](O)[C@@H]1OP(=O)([O-])[O-].CC(C)(COP(=O)([O-])OP(=O)([O-])OC[C@H]1O[C@@H](N2C=NC3=C2N=CN=C3N)[C@H](O)[C@@H]1OP(=O)([O-])[O-])[C@@H](O)C(=O)NCCC(=O)NCCSC(=O)CC(=O)[O-].[H+]>>*C(=O)CC(=O)SCCNC(=O)CCNC(=O)[C@H](O)C(C)(C)COP(=O)([O-])OP(=O)([O-])OC[C@H]1O[C@@H](N2C=NC3=C2N=CN=C3N)[C@H](O)[C@@H]1OP(=O)([O-])[O-].O=C=O.CC(C)(COP(=O)([O-])OP(=O)([O-])OC[C@H]1O[C@@H](N2C=NC3=C2N=CN=C3N)[C@H](O)[C@@H]1OP(=O)([O-])[O-])[C@@H](O)C(=O)NCCC(=O)NCCS
Status: approved, chemically balanced.
Gene Ontology function: GO:0009922 fatty acid elongase activity
Cross-references: MetaCyc RXN-7697; KEGG R10825
Specific form of: an acyl-CoA + malonyl-CoA + H(+) = a 3-oxoacyl-CoA + CO2 + CoA (RHEA:50252)
General form of 27 reaction(s):
- tetracosanoyl-CoA + malonyl-CoA + H(+) = 3-oxohexacosanoyl-CoA + CO2 + CoA (RHEA:36515)
- hexacosanoyl-CoA + malonyl-CoA + H(+) = 3-oxooctacosanyol-CoA + CO2 + CoA (RHEA:36519)
- (13Z)-docosenoyl-CoA + malonyl-CoA + H(+) = 3-oxo-(15Z)-tetracosenoyl-CoA + CO2 + CoA (RHEA:36531)
- octacosanoyl-CoA + malonyl-CoA + H(+) = 3-oxo-triacontanoyl-CoA + CO2 + CoA (RHEA:36807)
- (11Z,14Z,17Z,20Z,23Z)-hexacosapentaenoyl-CoA + malonyl-CoA + H(+) = 3-oxo-(13Z,16Z,19Z,22Z,25Z)-octacosapentaenoyl-CoA + CO2 + CoA (RHEA:36819)
- (13Z,16Z,19Z,22Z,25Z)-octacosapentaenoyl-CoA + malonyl-CoA + H(+) = 3-oxo-(15Z,18Z,21Z,24Z,27Z)-triacontapentaenoyl-CoA + CO2 + CoA (RHEA:36843)
- (15Z,18Z,21Z,24Z,27Z)-triacontapentaenoyl-CoA + malonyl-CoA + H(+) = 3-oxo-(17Z,20Z,23Z,26Z,29Z)-dotriacontapentaenoyl-CoA + CO2 + CoA (RHEA:36851)
- (17Z,20Z,23Z,26Z,29Z)-dotriacontapentaenoyl-CoA + malonyl-CoA + H(+) = 3-oxo-(19Z,22Z,25Z,28Z,31Z)-tetratriacontapentaenoyl-CoA + CO2 + CoA (RHEA:36859)
- (19Z,22Z,25Z,28Z,31Z)-tetratriacontapentaenoyl-CoA + malonyl-CoA + H(+) = 3-oxo-(21Z,24Z,27Z,30Z,33Z)-hexatriacontapentaenoyl-CoA + CO2 + CoA (RHEA:36871)
- (21Z,24Z,27Z,30Z,33Z)-hexatriacontapentaenoyl-CoA + malonyl-CoA + H(+) = 3-oxo-(23Z,26Z,29Z,32Z,35Z)-octatriacontapentaenoyl-CoA + CO2 + CoA (RHEA:36875)
- (11Z,14Z,17Z,20Z)-hexacosatetraenoyl-CoA + malonyl-CoA + H(+) = (13Z,16Z,19Z,22Z)-3-oxooctacosatetraenoyl-CoA + CO2 + CoA (RHEA:36907)
- (13Z,16Z,19Z,22Z)-octacosatetraenoyl-CoA + malonyl-CoA + H(+) = 3-oxo-(15Z,18Z,21Z,24Z)-triacontatetraenoyl-CoA + CO2 + CoA (RHEA:36911)
- (15Z,18Z,21Z,24Z)-triacontatetraenoyl-CoA + malonyl-CoA + H(+) = 3-oxo-(17Z,20Z,23Z,26Z)-dotriacontatetraenoyl-CoA + CO2 + CoA (RHEA:36915)
- (17Z,20Z,23Z,26Z)-dotriacontatetraenoyl-CoA + malonyl-CoA + H(+) = 3-oxo-(19Z,22Z,25Z,28Z)-tetratriacontatetraenoyl-CoA + CO2 + CoA (RHEA:36919)
- (19Z,22Z,25Z,28Z)-tetratriacontatetraenoyl-CoA + malonyl-CoA + H(+) = 3-oxo-(21Z,24Z,27Z,30Z)-hexatriacontatetraenoyl-CoA + CO2 + CoA (RHEA:36923)
- (21Z,24Z,27Z,30Z)-hexatriacontatetraenoyl-CoA + malonyl-CoA + H(+) = 3-oxo-(23Z,26Z,29Z,32Z)-octatriacontatetraenoyl-CoA + CO2 + CoA (RHEA:36927)
- (6Z,9Z,12Z,15Z,18Z,21Z)-tetracosahexaenoyl-CoA + malonyl-CoA + H(+) = 3-oxo-(8Z,11Z,14Z,17Z,20Z,23Z)-hexacosahexaenoyl-CoA + CO2 + CoA (RHEA:36947)
- (8Z,11Z,14Z,17Z,20Z,23Z)-hexacosahexaenoyl-CoA + malonyl-CoA + H(+) = 3-oxo-(10Z,13Z,16Z,19Z,22Z,25Z)-octacosahexaenoyl-CoA + CO2 + CoA (RHEA:36963)
- (10Z,13Z,16Z,19Z,22Z,25Z)-octacosahexaenoyl-CoA + malonyl-CoA + H(+) = 3-oxo-(12Z,15Z,18Z,21Z,24Z,27Z)-triacontahexaenoyl-CoA + CO2 + CoA (RHEA:36967)
- (12Z,15Z,18Z,21Z,24Z,27Z)-triacontahexaenoyl-CoA + malonyl-CoA + H(+) = 3-oxo-(14Z,17Z,20Z,23Z,26Z,29Z)-dotriacontahexaenoyl-CoA + CO2 + CoA (RHEA:36979)
- (14Z,17Z,20Z,23Z,26Z,29Z)-dotriacontahexaenoyl-CoA + malonyl-CoA + H(+) = 3-oxo-(16Z,19Z,22Z,25Z,28Z,31Z)-tetratriacontahexaenoyl-CoA + CO2 + CoA (RHEA:36983)
- (16Z,19Z,22Z,25Z,28Z,31Z)-tetratriacontahexaenoyl-CoA + malonyl-CoA + H(+) = 3-oxo-(18Z,21Z,24Z,27Z,30Z,33Z)-hexatriacontahexaenoyl-CoA + CO2 + CoA (RHEA:36995)
- (10Z,13Z,16Z,19Z)-docosatetraenoyl-CoA + malonyl-CoA + H(+) = 3-oxo-(12Z,15Z,18Z,21Z)-tetracosatetraenoyl-CoA + CO2 + CoA (RHEA:37095)
- (9Z,12Z,15Z,18Z,21Z)-tetracosapentaenoyl-CoA + malonyl-CoA + H(+) = 3-oxo-(11Z,14Z,17Z,20Z,23Z)-hexacosapentaenoyl-CoA + CO2 + CoA (RHEA:37243)
- (9Z,12Z,15Z,18Z)-tetracosatetraenoyl-CoA + malonyl-CoA + H(+) = 3-oxo-(11Z,14Z,17Z,20Z)-hexacosatetraenoyl-CoA + CO2 + CoA (RHEA:39291)
- triacontanoyl-CoA + malonyl-CoA + H(+) = 3-oxo-dotriacontanoyl-CoA + CO2 + CoA (RHEA:43852)
- (15Z)-tetracosenoyl-CoA + malonyl-CoA + H(+) = 3-oxo-(17Z)-hexacosenoyl-CoA + CO2 + CoA (RHEA:85827)

Enzymes curated in Swiss-Prot (69 proteins, 22 organisms):
- Arabidopsis thaliana (Mouse-ear cress): KCS11, 3-ketoacyl-CoA synthase 11 (O48780; experimental; PMID:16765910); KCS17, 3-ketoacyl-CoA synthase 17 (O65677; experimental; PMID:16765910); FAE1, 3-ketoacyl-CoA synthase 18 (Q38860; experimental; PMID:11341960, PMID:12135493, PMID:16765910); KCS8, 3-ketoacyl-CoA synthase 8 (Q4V3C9; curator inference); FDH, 3-ketoacyl-CoA synthase 10 (Q570B4; curator inference); KCS2, 3-ketoacyl-CoA synthase 2 (Q5XEP9; curator inference); KCS5, 3-ketoacyl-CoA synthase 5 (Q9C6L5; curator inference); KCS7, 3-ketoacyl-CoA synthase 7 (Q9C992; curator inference); KCS20, 3-ketoacyl-CoA synthase 20 (Q9FG87; curator inference); KCS21, Probable 3-ketoacyl-CoA synthase 21 (Q9FH27; curator inference); KCS4, 3-ketoacyl-CoA synthase 4 (Q9LN49; curator inference); KCS3, 3-ketoacyl-CoA synthase 3 (Q9LQP8; curator inference); KCS19, 3-ketoacyl-CoA synthase 19 (Q9LZ72; curator inference); KCS1, 3-ketoacyl-CoA synthase 1 (Q9MAM3; experimental; PMID:10074711, PMID:16765910); KCS12, 3-ketoacyl-CoA synthase 12 (Q9SIB2; curator inference); KCS9, 3-ketoacyl-CoA synthase 9 (Q9SIX1; curator inference); KCS14, Probable 3-ketoacyl-CoA synthase 14 (Q9SS39; curator inference); KCS15, 3-ketoacyl-CoA synthase 15 (Q9SUY9; curator inference); KCS16, 3-ketoacyl-CoA synthase 16 (Q9SYZ0; curator inference); CUT1, 3-ketoacyl-CoA synthase 6 (Q9XF43; experimental; PMID:10330468); HIC, 3-ketoacyl-CoA synthase 13 (Q9ZUZ0; curator inference)
- Drosophila melanogaster (Fruit fly): eloF, Very long chain fatty acid elongase F (Q9VH58; experimental; PMID:17360514); Elovl7, Very long chain fatty acid elongase 7 (Q9VHX7; by similarity); Baldspot, Very long chain fatty acid elongase 6 (Q9VV87; physiological direction left-to-right; experimental; PMID:26214738)
- Homo sapiens (Human): ELOVL7, Very long chain fatty acid elongase 7 (A1L3X0; physiological direction left-to-right; experimental; PMID:20937905, PMID:21959040, PMID:34117479); ELOVL1, Very long chain fatty acid elongase 1 (Q9BW60; physiological direction left-to-right; experimental; PMID:19575253, PMID:20166112, PMID:20937905, PMID:29496980, PMID:30487246); ELOVL4, Very long chain fatty acid elongase 4 (Q9GZR5; physiological direction left-to-right; experimental; PMID:20937905); ELOVL6, Very long chain fatty acid elongase 6 (Q9H5J4; experimental; PMID:19575253, PMID:20937905, PMID:25003994); ELOVL3, Very long chain fatty acid elongase 3 (Q9HB03; physiological direction left-to-right; experimental; PMID:19575253, PMID:20937905); ELOVL2, Very long chain fatty acid elongase 2 (Q9NXB9; physiological direction left-to-right; experimental; PMID:11734209, PMID:12371743, PMID:19575253, PMID:20937905); ELOVL5, Very long chain fatty acid elongase 5 (Q9NYP7; physiological direction left-to-right; experimental; PMID:10970790, PMID:19575253, PMID:20937905)
- Mus musculus (Mouse): Elovl3, Very long chain fatty acid elongase 3 (O35949; physiological direction left-to-right; by sequence model); Elovl5, Very long chain fatty acid elongase 5 (Q8BHI7; physiological direction left-to-right; experimental; PMID:24184513); Elovl6, Very long chain fatty acid elongase 6 (Q920L5; physiological direction left-to-right; experimental; PMID:11567032, PMID:17906635); Elovl7, Very long chain fatty acid elongase 7 (Q9D2Y9; physiological direction left-to-right; by sequence model); Elovl4, Very long chain fatty acid elongase 4 (Q9EQC4; physiological direction left-to-right; experimental; PMID:18728184, PMID:22158834, PMID:22199362, PMID:23479632, PMID:23509295, PMID:24569140); Elovl2, Very long chain fatty acid elongase 2 (Q9JLJ4; physiological direction left-to-right; experimental; PMID:12371743, PMID:21106902); Elovl1, Very long chain fatty acid elongase 1 (Q9JLJ5; physiological direction left-to-right; experimental; PMID:20937905, PMID:23689133)
- Rattus norvegicus (Rat): Elovl2, Very long chain fatty acid elongase 2 (D4A612; physiological direction left-to-right; experimental; PMID:22216341, PMID:23873268); Elovl7, Very long chain fatty acid elongase 7 (D4ADY9; physiological direction left-to-right; by sequence model); Elovl6, Very long chain fatty acid elongase 6 (Q920L6; physiological direction left-to-right; experimental; PMID:12005057, PMID:20228221); Elovl5, Very long chain fatty acid elongase 5 (Q920L7; physiological direction left-to-right; experimental; PMID:22216341, PMID:23873268)
- Saccharomyces cerevisiae (strain ATCC 204508 / S288c) (Baker's yeast): ELO2, Fatty acid elongase 2 (P25358; experimental; PMID:12684876); ELO1, Fatty acid elongase 1 (P39540; experimental; PMID:9546663); ELO3, Fatty acid elongase 3 (P40319; experimental; PMID:12684876)
- Aedes aegypti (Yellowfever mosquito) (Culex aegypti): AAEL008004, Very long chain fatty acid elongase AAEL008004 (Q1HRV8)
- Bos taurus (Bovine): ELOVL7, Very long chain fatty acid elongase 7 (A0JNC4; physiological direction left-to-right; by sequence model); ELOVL5, Very long chain fatty acid elongase 5 (Q2KJD9; physiological direction left-to-right; by sequence model)
- Caenorhabditis elegans: elo-3, Putative fatty acid elongase 3 (P49191); elo-4, Putative fatty acid elongase 4 (Q03574)
- Danio rerio (Zebrafish) (Brachydanio rerio): elovl6, Very long chain fatty acid elongase 6 (Q6PC64; physiological direction left-to-right; by sequence model)
- Dictyostelium discoideum (Social amoeba): eloA, Fatty acid elongase A (Q54CJ4); sre1, Fatty acid elongase sre1 (Q54TC9); DDB_G0274669, Putative fatty acid elongase DDB_G0274669 (Q555E8); DDB_G0272012, Putative fatty acid elongase DDB_G0272012 (Q86JM5)
- Drosophila simulans (Fruit fly): GD18654, Very long chain fatty acid elongase F (B4QVX4; by sequence model)
- Gallus gallus (Chicken): ELOVL6, Very long chain fatty acid elongase 6 (Q5ZJR8; physiological direction left-to-right; by sequence model)
- Macaca fascicularis (Crab-eating macaque) (Cynomolgus monkey): ELOVL5, Very long chain fatty acid elongase 5 (Q4R516; physiological direction left-to-right; by sequence model); ELOVL4, Very long chain fatty acid elongase 4 (Q95K73; physiological direction left-to-right; by sequence model)
- Macaca mulatta (Rhesus macaque): ELOVL4, Very long chain fatty acid elongase 4 (Q3S8M4; physiological direction left-to-right; by sequence model)
- Oryza sativa subsp. japonica (Rice): KCS20, Probable 3-ketoacyl-CoA synthase 20 (Q7XEM4; physiological direction left-to-right; by similarity)
- Pongo abelii (Sumatran orangutan) (Pongo pygmaeus abelii): ELOVL5, Very long chain fatty acid elongase 5 (Q5RFL5; physiological direction left-to-right; by sequence model)
- Schizosaccharomyces pombe (strain 972 / ATCC 24843) (Fission yeast): elo1, Putative fatty acid elongase 2 (Q7LKX0; by similarity); elo2, Fatty acid elongase 1 (Q9UTF7; by similarity)
- Tachysurus fulvidraco (Yellow catfish) (Pimelodus fulvidraco): ELOVL5, Very long chain fatty acid elongase 5 (A0A0C5PHQ7; physiological direction left-to-right; by sequence model)
- Trypanosoma cruzi (strain CL Brener): ELO4A, Very long chain fatty acid elongase 4 (Q4D5J7; physiological direction left-to-right; by sequence model); ELO4B, Very long chain fatty acid elongase 4 (Q4DUK4; physiological direction left-to-right; by sequence model)
- Xenopus laevis (African clawed frog): elovl5, Very long chain fatty acid elongase 5 (Q32NI8; physiological direction left-to-right; by sequence model)
- Xenopus tropicalis (Western clawed frog) (Silurana tropicalis): elovl5, Very long chain fatty acid elongase 5 (Q5M8U1; physiological direction left-to-right; by sequence model)

Literature: PMID:9211877, PMID:16765910, PMID:10330468, PMID:17719544, PMID:21106902, PMID:12135493, PMID:20166112, PMID:22284369, PMID:12371743, PMID:20937905, PMID:19763486, PMID:9546663
